Organism: Homo sapiens
Source: DisGeNet, disease

Members (60):
ADGRG1, AMPD2, ATP8A2, B3GALNT2, B4GAT1, BRF1, CA8, CACNA1G, CASK, CDK5, CHMP1A, CLP1, CRPPA, CWF19L1, DAG1, DCC, DKC1, EXOSC3, EXOSC8, FKRP, FKTN, FRMD4A, GMPPB, ITPR1, KCNC3, LARGE1, OPHN1, PCLO, PHGDH, PI4KA, PMPCA, POMGNT1, POMGNT2, POMK, POMT1, POMT2, PTF1A, RARS2, RELN, ROBO3, SEPSECS, SMPD4, SNX14, SPTBN2, STUB1, TERT, TINF2, TOE1, TSEN15, TSEN2
TSEN34, TSEN54, TUBA1A, TUBA8, TUBB2B, TUBB3, VLDLR, VPS53, VRK1, WDR81

Category: Cerebellar Hypoplasia